# The α-Crystallin Chaperone (CryA) Family (TC 8.A.172)

Transporter Classification Database family. Class 8: Accessory Factors Involved in Transport; subclass 8.A: Auxiliary transport proteins.

The α-Crystallin Chaperone (CryA) Family

Lens epithelial cells are the parental cells responsible for growth and development of the transparent ocular lens. Factors that initiate and regulate lens epithelial cell differentiation have been well characterized (Andley 2008). They serve key transport and cell maintenance functions and are the primary source of metabolic activity in the lens. The molecular chaperones, the α-crystallins, are abundant proteins. Besides their important roles in the refractive and light focusing properties of the lens, alpha-crystallins have been implicated in a number of non-refractive pathways including those involving stress response, apoptosis and cell survival. Evidence for their importance in the lens epithelium resulted from studies on the properties of lens epithelial cells from alphaA and alphaB-crystallin gene knockout mice (Andley 2008).

Among the transport proteins known to depend on α-crystallins are the Na+ channel, Nav1.5 (Nguyen et al. 2021), mitochondrial electron transport (Alam et al. 2020), amyloid-beta aggregation (Ren et al. 2020), members of the TREK‑TRAAK K2P channel family (including TREK‑1, TREK‑2 and TRAAK) (Huang et al. 2018), the Wilson Disease copper ATPase, ATP7B, (Allocca et al. 2018), the muscle calcium ATPase, SERCA (Dremina et al. 2012), and many others.